Strategies to induce pyroptosis in tumor cells
Switching from Apoptosis to Pyroptosis: Gasdermin-Elicited Inflammation and Antitumor Immunity. Kohsuke Tsuchiya. Int J Mol Sci. 2021 Jan;22(1):426. PMC7794676, F6

Strategies to induce pyroptosis in tumor cells. (a) GSDME expression is silenced in most cancer cells, likely attributed to promoter methylation. Treatment with the DNA methyltransferase inhibitor decitabine (DAC) restores GSDME expression, thereby sensitizing cancer cells to pyroptosis. The combination of decitabine and chemotherapeutic drugs (CDs) can lead to tumor cell pyroptosis via the caspase-3-GSDME pathway. Tumor-targeting nanoparticles loaded with decitabine and chemotherapeutic drugs may be useful to induce pyroptosis in tumors without causing damage in normal tissues. (b) A bioorthogonal chemical system has been established to induce tumor cell pyroptosis. In this system, active GSDMA3 protein is conjugated to gold nanoparticles via a silyl ether linker that can be cleaved by desilylation that is catalyzed by phenylalanine trifluoroborate (Phe-BF3), a cancer-imaging probe. Both the nanoparticles and Phe-BF3 selectively accumulate in tumors, enabling controlled release of active GSDMA3 in tumor cells. (c) Viral transduction of active forms of GSDMs can also lead to pyroptosis. In a previous study, adeno-associated serotype 1 virus (AAV1)-based vector that expresses GSDMD-N under the control of the schwann-cell-specific promoter P0 was made for the purpose of inducing pyroptosis in schwannomas.
